EC 1.1.1.9: D-xylulose reductase (BRENDA) (part 3 of 4)
Reaction: xylitol + NAD+ = D-xylulose + NADH + H+

Zong, H.; Zhang, C.; Zhuge, B.; Lu, X.; Fang, H.; Sun, J. Effects of xylitol dehydrogenase (XYL2) on xylose fermentation by engineered Candida glycerinogenes (2017), Biotechnol. Appl. Biochem., 64, 590-599.
Organisms: Scheffersomyces stipitis
Natural substrates and products: xylitol + NAD+ -> D-xylulose + NADH + H+
Cofactors: NAD+
Cloning: expressed in Candida glycerinogenes
Names used: XYL2

Qi, X.H.; Zhu, J.F.; Yun, J.H.; Lin, J.; Qi, Y.L.; Guo, Q.; Xu, H. Enhanced xylitol production: Expression of xylitol dehydrogenase from Gluconobacter oxydans and mixed culture of resting cell (2016), J. Biosci. Bioeng., 122, 257-262.
Organisms: Gluconobacter oxydans, Gluconobacter oxydans CGMCC 1.49
Natural substrates and products: D-xylulose + NADH + H+ <=> xylitol + NAD+ (100% activity) [Gluconobacter oxydans, Gluconobacter oxydans CGMCC 1.49]; xylitol + NAD+ <=> D-xylulose + NADH + H+ (100% activity) [Gluconobacter oxydans, Gluconobacter oxydans CGMCC 1.49]
Substrates and products: D-fructose + NADH + H+ <=> sorbitol + NAD+ (46.4% activity compared to D-xylulose) [Gluconobacter oxydans, Gluconobacter oxydans CGMCC 1.49]; D-mannitol + NAD+ -> ? (16.1% activity compared to xylitol) [Gluconobacter oxydans, Gluconobacter oxydans CGMCC 1.49]; sorbitol + NAD+ <=> D-fructose + NADH + H+ (153.9% activity compared to xylitol) [Gluconobacter oxydans, Gluconobacter oxydans CGMCC 1.49]
Cofactors: NAD+ [Gluconobacter oxydans]
KM: 36.4 mM for NADH (at pH 5.0 and 35°C) [Gluconobacter oxydans]; 43.9 mM for D-xylulose (at pH 5.0 and 35°C) [Gluconobacter oxydans]; 107.3 mM for NAD+ (at pH 7.0 and 30°C) [Gluconobacter oxydans]; 175.5 mM for xylitol (at pH 7.0 and 30°C) [Gluconobacter oxydans]
Subunits: x * 29000, SDS-PAGE [Gluconobacter oxydans]
Molecular weight: 29000 Da (x * 29000, SDS-PAGE) [Gluconobacter oxydans]
pH optimum: 5 (optimum pH for the for the reduction of D-xylulose in the presence of NADH) [Gluconobacter oxydans]; 11 (optimum pH for the oxidation of xylitol in the presence of coenzyme NAD+) [Gluconobacter oxydans]
Temperature optimum: 30 °C (optimum temperature for the oxidation of xylitol in the presence of coenzyme NAD+) [Gluconobacter oxydans]; 35 °C (optimum temperature for the for the reduction of D-xylulose in the presence of NADH) [Gluconobacter oxydans]
Temperature range: 25-40 °C (the oxidation and reduction activities of the enzyme on the condition of temperatures ranging from 25°C to 40°C are over 80%) [Gluconobacter oxydans]
Cloning: expressed in Escherichia coli BL21 cells [Gluconobacter oxydans]
Purification: Ni-NTA column chromatography and Sephacryl S-300 gel filtration [Gluconobacter oxydans]
Names used: XDH [Gluconobacter oxydans]

Sukpipat, W.; Komeda, H.; Prasertsan, P.; Asano, Y. Purification and characterization of xylitol dehydrogenase with L-arabitol dehydrogenase activity from the newly isolated pentose-fermenting yeast Meyerozyma caribbica 5XY2 (2016), J. Biosci. Bioeng., 123, 20-27.
Organisms: Meyerozyma caribbica, Meyerozyma caribbica 5XY2
Protein: A0A1B4XTS0 (A0A1B4XTS0: pentose-fermenting strain isolated from an alcohol fermentation starter in Thailand) [Meyerozyma caribbica, Meyerozyma caribbica 5XY2]
Natural substrates and products: xylitol + NAD+ -> D-xylulose + NADH + H+ [Meyerozyma caribbica, Meyerozyma caribbica 5XY2]; xylitol + NAD+ -> D-xylulose + NADH + H+ (preferred substrate) [Meyerozyma caribbica, Meyerozyma caribbica 5XY2]
Substrates and products: D-sorbitol + NAD+ <=> D-fructose + NADH + H+ [Meyerozyma caribbica, Meyerozyma caribbica 5XY2]; D-sorbitol + NAD+ -> ? + NADH + H+ [Meyerozyma caribbica, Meyerozyma caribbica 5XY2]; L-arabitol + NAD+ -> L-xylulose + NADH + H+ (the enzyme also has L-arabitol dehydrogenase activity (20.1% activity compared to xylitol)) [Meyerozyma caribbica, Meyerozyma caribbica 5XY2]; no activity with D-mannitol, erythritol, and D-arabitol. Very low activity with NADP+ [Meyerozyma caribbica, Meyerozyma caribbica 5XY2]; the enzyme exhibits broad specificity to polyols, such as xylitol, D-sorbitol, ribitol, and L-arabinitol. Xylitol is the preferred substrate, but native and recombinant enzyme McXDH exhibits relative activities toward L-arabinitol of approximately 20% that toward xylitol. No activity with D-mannitol, erythritol, and D-arabinitol [Meyerozyma caribbica, Meyerozyma caribbica 5XY2]; ribitol + NAD+ -> ? [Meyerozyma caribbica, Meyerozyma caribbica 5XY2]; ribitol + NAD+ -> D-ribulose + NADH + H+ (reaction of EC 1.1.1.56, ribitol 2-dehydrogenase) [Meyerozyma caribbica, Meyerozyma caribbica 5XY2]
Cofactors: NAD+ [Meyerozyma caribbica]; NAD+ (preferred cofactor) [Meyerozyma caribbica]; NADP+ (low activity) [Meyerozyma caribbica]
Metals and ions: Zn2+ (zinc metalloenzyme) [Meyerozyma caribbica]
Inhibitors (-): EDTA [Meyerozyma caribbica]; iodoacetic acid [Meyerozyma caribbica]; o-phenanthroline [Meyerozyma caribbica]; Tiron [Meyerozyma caribbica]
KM: 0.1 mM for xylitol (recombinant enzyme, pH 7.0, 30°C) [Meyerozyma caribbica]; 0.11 mM for NAD+ (at pH 7.0 and 30°C) [Meyerozyma caribbica]; 0.11 mM for xylitol (native enzyme, pH 7.0, 30°C) [Meyerozyma caribbica]; 15.4 mM for xylitol (recombinant enzyme, pH 7.0, 30°C) [Meyerozyma caribbica]; 15.8 mM for ribitol (at pH 7.0 and 30°C) [Meyerozyma caribbica]; 16 mM for xylitol (native enzyme, pH 7.0, 30°C) [Meyerozyma caribbica]; 16.1 mM for xylitol (at pH 7.0 and 30°C) [Meyerozyma caribbica]; 21.2 mM for D-sorbitol (at pH 7.0 and 30°C) [Meyerozyma caribbica]; 31.1 mM for L-arabitol (at pH 7.0 and 30°C) [Meyerozyma caribbica]
kcat: 1.12 s-1 for xylitol (recombinant enzyme, pH 7.0, 30°C) [Meyerozyma caribbica]; 3.35 s-1 for L-arabitol (at pH 7.0 and 30°C) [Meyerozyma caribbica]; 4.5 s-1 for ribitol (at pH 7.0 and 30°C) [Meyerozyma caribbica]; 8.28 s-1 for D-sorbitol (at pH 7.0 and 30°C) [Meyerozyma caribbica]; 18 s-1 for xylitol (at pH 7.0 and 30°C) [Meyerozyma caribbica]
kcat/KM: 0.11 mM-1 s-1 for L-arabitol (at pH 7.0 and 30°C) [Meyerozyma caribbica]; 0.29 mM-1 s-1 for ribitol (at pH 7.0 and 30°C) [Meyerozyma caribbica]; 0.39 mM-1 s-1 for D-sorbitol (at pH 7.0 and 30°C) [Meyerozyma caribbica]; 1.12 mM-1 s-1 for xylitol (at pH 7.0 and 30°C) [Meyerozyma caribbica]
Specific activity: 0.08 µmol/min/mg (crude enzyme, at pH 7.0 and 30°C) [Meyerozyma caribbica]; 2 µmol/min/mg (purified recombinant enzyme, pH 7.0, 40°C) [Meyerozyma caribbica]; 4.9 µmol/min/mg (after purification, at pH 7.0 and 30°C) [Meyerozyma caribbica]
Function: evolution (the enzyme belongs to a medium-chain dehydrogenase/reductase (MDR) superfamily and a subfamily of polyol dehydrogenase, PDH) [Meyerozyma caribbica]
Source tissue: cell culture (strain 5XY2 catabolize L-arabinose as well as D-glucose and D-xylose in fermentation) [Meyerozyma caribbica]
Subunits: homopentamer [Meyerozyma caribbica]; homopentamer (5 * 39000, SDS-PAGE) [Meyerozyma caribbica]
Molecular weight: 39000 Da [Meyerozyma caribbica]; 195000 Da (gel filtration) [Meyerozyma caribbica]
pH optimum: 9 (recombinant enzyme) [Meyerozyma caribbica]; 9.5 [Meyerozyma caribbica]; 9.5 (native enzyme) [Meyerozyma caribbica]
pH range: 4-11 (the enzyme lost its activity at pH lower than 4.0 and higher than 11.0, corresponding to NAD+ which is unstable at pH values greater than 10.5) [Meyerozyma caribbica]; 4-11 (activity range, inactive above or below) [Meyerozyma caribbica]
Temperature optimum: 40 °C [Meyerozyma caribbica]
Temperature range: 10-55 °C (activity range, inactive at 60°C) [Meyerozyma caribbica]; 45-55 °C (the enzyme partially loses its activity at 45-55°C and also completely loses activity at temperatures greater than 60°C) [Meyerozyma caribbica]
Thermal stability: 30-45 °C (the enzyme exhibits activities of approximately 81% and 51% after being incubated at 30°C and 35°C, respectively, for 30 min. The enzyme completely loses its activity at temperatures greater than 45°C) [Meyerozyma caribbica]
Cloning: gene xyl2, DNA and amino acid sequence determination and analysis, cloning in Escherichia coli strain JM109, recombinant expression of His-tagged enzyme in Escherichia coli strain BL21(DE3) [Meyerozyma caribbica]
Purification: DEAEToyopearl 650 M column chromatography, butyl-Toyopearl 650 M column chromatography, MonoQ column chromatography, and Superdex 200 gel filtration [Meyerozyma caribbica]; native enzyme by ammonium sulfate fractionation, anion exchange chromatography, hydrophobic interation chromatography, and another different step of anion exchange chromatography, followed by gel filtration. Recombinant His-tagged enzyme from Escherichia coli strain BL21(DE3) by nickel affinity and anion exchange chromatography [Meyerozyma caribbica]
Names used: XDH [Meyerozyma caribbica]; XYL2 [Meyerozyma caribbica]; xylitol dehydrogenase [Meyerozyma caribbica]

Weyda, I.; Luebeck, M.; Ahring, B.K.; Luebeck, P.S. Point mutation of the xylose reductase (XR) gene reduces xylitol accumulation and increases citric acid production in Aspergillus carbonarius (2014), J. Ind. Microbiol. Biotechnol., 41, 733-739.
Organisms: Aspergillus carbonarius, Aspergillus carbonarius ITEM 5010
Natural substrates and products: xylitol + NAD+ -> D-xylulose + NADH + H+ [Aspergillus carbonarius, Aspergillus carbonarius ITEM 5010]
Cofactors: NAD+ [Aspergillus carbonarius]
Names used: XDH [Aspergillus carbonarius]

Zhang, C.; Zong, H.; Zhuge, B.; Lu, X.; Fang, H.; Zhuge, J. Integrative expression vectors for overexpression of xylitol dehydrogenase (XYL2) in osmotolerant yeast, Candida glycerinogenes WL2002-5 (2015), J. Ind. Microbiol. Biotechnol., 42, 113-124.
Organisms: Scheffersomyces stipitis
Protein: XYL2 (P22144)
Natural substrates and products: xylitol + NAD+ -> D-xylulose + NADH + H+
Cofactors: NAD+
Subunits: x * 40000, SDS-PAGE
Molecular weight: 40000 Da (x * 40000, SDS-PAGE)
Cloning: expressed in Candida glycerinogenes strain WL2002-5
Names used: XYL2

Mahmud, A.; Hattori, K.; Hongwen, C.; Kitamoto, N.; Suzuki, T.; Nakamura, K.; Takamizawa, K. Xylitol production by NAD+-dependent xylitol dehydrogenase (xdhA)- and L-arabitol-4-dehydrogenase (ladA)-disrupted mutants of Aspergillus oryzae (2013), J. Biosci. Bioeng., 115, 353-359.
Organisms: Aspergillus oryzae, Aspergillus oryzae P5
Protein: xdhA (Q86ZV0) (a DELTApyrG strain developed from strain KBN616) [Aspergillus oryzae, Aspergillus oryzae P5]
Natural substrates and products: xylitol + NAD+ -> D-xylulose + NADH + H+ [Aspergillus oryzae, Aspergillus oryzae P5]
Cofactors: NAD+ [Aspergillus oryzae]
Function: xylitol production of wild-type and mutant strains, overview [Aspergillus oryzae]
Variants: construction of deletion mutants of xdhA by homologous transformation, to generate mutants with decreased dehydrogenase activities and increased xylitol production. Gene pyrG is used as a selectable marker. Consumption of D-xylose for xdhA2-1 and ladA2-1 is similar to that of KBN616. Mutant xdhA2-1 displays the highest xylitol productivity. XdhA-disrupted mutant xdhA2-1 exhibits the highest xylitol productivity from D-xylose and is selected for further production of xylitol from oat spelt xylan [Aspergillus oryzae]
pH optimum: 7.5 (assay at) [Aspergillus oryzae]
Temperature optimum: 25 °C (assay at) [Aspergillus oryzae]
Cloning: gene xdhA [Aspergillus oryzae]
Names used: D-xylulose reductase A [Aspergillus oryzae]; xdhA [Aspergillus oryzae]; xylitol dehydrogenase [Aspergillus oryzae]

Khattab, S.M.; Saimura, M.; Kodaki, T. Boost in bioethanol production using recombinant Saccharomyces cerevisiae with mutated strictly NADPH-dependent xylose reductase and NADP+-dependent xylitol dehydrogenase (2013), J. Biotechnol., 165, 153-156.
Organisms: Scheffersomyces stipitis
Protein: XYL2 (P22144) (i.e Pichia stipitis)
Substrates and products: xylitol + NAD+ -> L-xylulose + NADH + H+
Cofactors: NAD+ (specific for)
Function: metabolism (the redox balance between xylose reductase (XR) and xylitol dehydrogenase (XDH) is thought to be an important factor in effective xylose fermentation); physiological function (strictly NADPH-dependent XR with mutated strict NADP+-dependent XDH are more effective in increasing bioethanol production and decreasing xylitol accumulation than the NAD+-dependent wild-type XDH, overview)
Variants: enzyme XDH is changed from NAD+-dependent to NADP+-dependent, xylitol accumulation is reduced and ethanol production improved using protein engineering for reversing the dependency of XDH from NAD+ to NADP+. Construction of a set of recombinant Saccharomyces cerevisiae carrying a mutated strictly NADPH-dependent XR and NADP+-dependent XDH genes with overexpression of endogenous xylulokinase (XK), effects of complete NADPH/NADP+ recycling on ethanol fermentation and xylitol accumulation, overview. The mutated strains demonstrate 0% and 10% improvement in ethanol production, and reduced xylitol accumulation, ranging 34.4-54.7% compared with the control strain
Names used: NAD+-dependent xylitol dehydrogenase; XDH

Yamasaki-Yashiki, S.; Komeda, H.; Hoshino, K.; Asano, Y. Molecular analysis of NAD+-dependent xylitol dehydrogenase from the zygomycetous fungus Rhizomucor pusillus and reversal of the coenzyme preference (2014), Biosci. Biotechnol. Biochem., 78, 1943-1953 .
Organisms: Rhizomucor pusillus, Rhizomucor pusillus NBRC 4578
Protein: XYL2 (S6BFC0) [Rhizomucor pusillus, Rhizomucor pusillus NBRC 4578]
Natural substrates and products: xylitol + NAD+ <=> D-xylulose + NADH + H+ [Rhizomucor pusillus, Rhizomucor pusillus NBRC 4578]
Substrates and products: D-sorbitol + NAD+ -> L-sorbose + NADH + H+ (71.8% activity compared to xylitol) [Rhizomucor pusillus, Rhizomucor pusillus NBRC 4578]; D-xylulose + NADH + H+ <=> xylitol + NAD+ [Rhizomucor pusillus, Rhizomucor pusillus NBRC 4578]; ribitol + NAD+ -> D-ribulose + NADH + H+ (60.1% activity compared to xylitol) [Rhizomucor pusillus, Rhizomucor pusillus NBRC 4578]; xylitol + NAD+ <=> D-xylulose + NADH + H+ (best substrate) [Rhizomucor pusillus, Rhizomucor pusillus NBRC 4578]
Cofactors: NADP+ is a poor cofactor giving 3.1% activity compared to NAD+ [Rhizomucor pusillus]; NAD+ (dependent on) [Rhizomucor pusillus]
Metals and ions: LiCl, NaCl, MgCl2, MgSO4, ZnCl2, ZnCl4, SnCl2, NiCl2, BaCl2, and PbCl2 do not affect the enzyme activity at 1 mM [Rhizomucor pusillus]; Zn2+ (required, the conserved coenzyme binding motif (GxGxxG) and zinc-ADH signature (GHExxGxxxxxGxxV) are observed in the amino acid sequence of RpXDH at position 181-186 and 70-84. The ligand binding residues for catalytic zinc (residue C46, H71, E72, and E157) and structural zinc (residue C101, C104, C107, and C115) are found in the RpXDH sequence) [Rhizomucor pusillus]
Inhibitors (-): AgNO3 (complete inhibition) [Rhizomucor pusillus]; CdCl2 (complete inhibition) [Rhizomucor pusillus]; CuCl2 (strong inhibition) [Rhizomucor pusillus]; CuSO4 (strong inhibition) [Rhizomucor pusillus]; EDTA (complete inhibition, enzyme activity can be partially restored by addition of Zn2+, Ni2+, Co2+, Ag+, Fe3+, and Mn2+) [Rhizomucor pusillus]; furfural (weak inhibition) [Rhizomucor pusillus]; HgCl2 (complete inhibition) [Rhizomucor pusillus]; iodoacetamide (complete inhibition) [Rhizomucor pusillus]; iodoacetic acid (complete inhibition) [Rhizomucor pusillus]; K4[Fe(CN)6] (weak inhibition) [Rhizomucor pusillus]; N-ethylmaleimide (complete inhibition) [Rhizomucor pusillus]; o-phenanthroline (complete inhibition) [Rhizomucor pusillus]; p-chloromercuribenzoic acid (complete inhibition) [Rhizomucor pusillus]; phenylmethanesulfonyl fluoride (weak inhibition) [Rhizomucor pusillus]; trypsin inhibitor T-9378 (weak inhibition) [Rhizomucor pusillus]; trypsin-chymotrypsin inhibitor T-9777 (weak inhibition) [Rhizomucor pusillus]
KM: 0.027 mM for NAD+ (native enzyme, pH 9.0, 35°C) [Rhizomucor pusillus]; 0.186 mM for NAD+ (recombinant wild-type enzyme, pH 9.0, 35°C) [Rhizomucor pusillus]; 7.83 mM for xylitol (native enzyme, pH 9.0, 35°C, with NAD+) [Rhizomucor pusillus]; 10.1 mM for xylitol (recombinant wild-type enzyme, pH 9.0, 35°C, with NAD+) [Rhizomucor pusillus]; 13.5 mM for NAD+ (recombinant mutant D205A, pH 9.0, 35°C) [Rhizomucor pusillus]; 31.5 mM for D-sorbitol (native enzyme, pH 9.0, 35°C) [Rhizomucor pusillus]; 32.37 mM for NAD+ (recombinant wild-type enzyme, pH 9.0, 35°C) [Rhizomucor pusillus]; 34.3 mM for NAD+ (recombinant mutant D205A/I206R, pH 9.0, 35°C) [Rhizomucor pusillus]; 66.7 mM for xylitol (recombinant mutant D205A, pH 9.0, 35°C, with NAD+) [Rhizomucor pusillus]; 149 mM for ribitol (native enzyme, pH 9.0, 35°C) [Rhizomucor pusillus]
kcat: 1.16 s-1 for NAD+ (recombinant mutant D205A/I206R, pH 9.0, 35°C) [Rhizomucor pusillus]; 2-3.7 s-1 for xylitol (recombinant mutant D205A/I206R, pH 9.0, 35°C, with NAD+) [Rhizomucor pusillus]; 5.18 s-1 for NAD+ (recombinant mutant D205A, pH 9.0, 35°C) [Rhizomucor pusillus]; 6.35 s-1 for NAD+ (recombinant wild-type enzyme, pH 9.0, 35°C) [Rhizomucor pusillus]; 11.1 s-1 for xylitol (recombinant wild-type enzyme, pH 9.0, 35°C, with NAD+) [Rhizomucor pusillus]; 19.7 s-1 for xylitol (recombinant mutant D205A, pH 9.0, 35°C, with NAD+) [Rhizomucor pusillus]
kcat/KM: 0.034 mM-1 s-1 for NAD+ (recombinant mutant D205A/I206R, pH 9.0, 35°C) [Rhizomucor pusillus]; 0.38 mM-1 s-1 for NAD+ (recombinant mutant D205A, pH 9.0, 35°C) [Rhizomucor pusillus]; 11.1 mM-1 s-1 for xylitol (recombinant wild-type enzyme, pH 9.0, 35°C, with NAD+) [Rhizomucor pusillus]; 19.7 mM-1 s-1 for xylitol (recombinant mutant D205A, pH 9.0, 35°C, with NAD+) [Rhizomucor pusillus]; 23.7 mM-1 s-1 for xylitol (recombinant mutant D205A/I206R, pH 9.0, 35°C, with NAD+) [Rhizomucor pusillus]; 32.37 mM-1 s-1 for NAD+ (recombinant wild-type enzyme, pH 9.0, 35°C) [Rhizomucor pusillus]
Specific activity: 11.7 µmol/min/mg (purified recombinant wild-type enzyme, pH 9.0, 35°C) [Rhizomucor pusillus]; 57.8 µmol/min/mg (purified native enzyme, pH 9.0, 35°C) [Rhizomucor pusillus]
Function: evolution (the conserved coenzyme binding motif (GxGxxG) and zinc-ADH signature (GHExxGxxxxxGxxV) are observed in the amino acid sequence of RpXDH at position 181-186 and 70-84 and are completely conserved among RpXDH, XDHs, and SDHs from other filamentous fungi and yeasts) [Rhizomucor pusillus]; metabolism (xylitol dehydrogenase catalyzes the second step of D-xylose metabolism) [Rhizomucor pusillus]
Expression: up-regulated (D-xylose induces the enzyme expression leading to accumulation of xylitol) [Rhizomucor pusillus]
Source tissue: expression of xyl2 gene is increased during exponential growth phase and maintains in stationary phase at 96 h in the D-xylose culture [Rhizomucor pusillus]
Variants: D205A (site-directed mutagenesis, coenzyme preference of the mutant RpXDH is partially reversed from NAD+ to NADP+) [Rhizomucor pusillus]; D205A/I206R (site-directed mutagenesis, coenzyme preference of the mutant RpXDH is reversed from NAD+ to NADP+) [Rhizomucor pusillus]
Subunits: homodimer (2 * 39185, sequence calculation, 2 * 41000, native enzyme, SDS-PAGE) [Rhizomucor pusillus]
Molecular weight: 87000 Da (native enzyme, gel filtration) [Rhizomucor pusillus]
pH optimum: 9 [Rhizomucor pusillus]
pH range: 4.5-10.5 (activity range, profile overview) [Rhizomucor pusillus]
Temperature optimum: 60 °C [Rhizomucor pusillus]
Temperature range: 10-65 °C (activity range, inactivation above) [Rhizomucor pusillus]
Cloning: gene xyl2, DNA and amino acid sequence determination and analysis, sequence comparisons, recombinant expression of wild-type and mutant enzymes in Escherichia coli strain BL21(DE3) [Rhizomucor pusillus]
Purification: native enzyme from Rhizomucor pusillus strain NBRC 4578 by anion exchange chromatography, ammonium sulfate fractionation, and hydrophobic interaction chromatography, followed by ultrafiltration, and a another different step of anion exchange chromatography, ultrafiltration, and gel filtration. Next purification steps are Reactive Red 120 affinity chromatography, dialysis, and ultrafiltration. Recombinant wild-type and mutant enzymes from Escherichia coli strain BL21(DE3) by nickel affinity chromatography [Rhizomucor pusillus]
Names used: NAD+-dependent xylitol dehydrogenase [Rhizomucor pusillus]; RpXDH [Rhizomucor pusillus]; XYL2 [Rhizomucor pusillus]

Zhang, J.; Li, S.; Xu, H.; Zhou, P.; Zhang, L.; Ouyang, P. Purification of xylitol dehydrogenase and improved production of xylitol by increasing XDH activity and NADH supply in Gluconobacter oxydans (2013), J. Agric. Food Chem., 61, 2861-2867 .
Organisms: Gluconobacter oxydans, Gluconobacter oxydans NH-10
Protein: xdh (Q8GR61) [Gluconobacter oxydans, Gluconobacter oxydans NH-10]
Natural substrates and products: xylitol + NAD+ <=> D-xylulose + NADH + H+ [Gluconobacter oxydans, Gluconobacter oxydans NH-10]
Substrates and products: enzyme XDH depends exclusively on NAD+/NADH as cofactors [Gluconobacter oxydans, Gluconobacter oxydans NH-10]
Cofactors: NAD+ [Gluconobacter oxydans]; NADH [Gluconobacter oxydans]
Function: physiological function (enzyme XDH depends exclusively on NAD+/NADH as cofactors with a relatively low activity directly limiting the overall conversion process of D-xylose fermentation to ethanol by Gluconobacter oxydans) [Gluconobacter oxydans]
Expression: the engineered Gluconobacter oxydans strain PXPG is constructed to coexpress the endogenous XDH gene and the cofactor regeneration glucose dehydrogenase gene from Bacillus subtilis. Activities for both enzymes are more than twofold higher in the Gluconobacter oxydans PXPG than in the wild-type strain. Increasing the XDH activity and the cofactor NADH supply improves the xylitol productivity [Gluconobacter oxydans]
Cloning: gene xyl2, overexpression in Gluconobacter strain PXPG, coexpression with the glucose dehydrogenase gene from Bacillus subtilis [Gluconobacter oxydans]
Names used: XDH [Gluconobacter oxydans]; XYL2 [Gluconobacter oxydans]; xylitol dehydrogenase [Gluconobacter oxydans]

Mahmud, A.; Hattori, K.; Hongwen, C.; Kitamoto, N.; Suzuki, T.; Nakamura, K.; Takamizawa, K. Xylitol production by NAD+-dependent xylitol dehydrogenase (xdhA)- and L-arabitol-4-dehydrogenase (ladA)-disrupted mutants of Aspergillus oryzae (2013), J. Biosci. Bioeng., 115, 353-359 .
Organisms: Aspergillus oryzae, Aspergillus oryzae KBN616
Protein: xdhA (Q86ZV0) (strain ATCC 42149) [Aspergillus oryzae, Aspergillus oryzae KBN616]
Natural substrates and products: xylitol + NAD+ <=> D-xylulose + NADH + H+ [Aspergillus oryzae, Aspergillus oryzae KBN616]
Cofactors: NAD+ (dependent on) [Aspergillus oryzae]; NADH [Aspergillus oryzae]
Source tissue: mycelium [Aspergillus oryzae]
Variants: construction of xdhA gene disruption mutant xdhA2-1 by homologous transformation into Aspergillus oryzae strain P5 (DELTApyrG), and pyrG is used as a selectable marker, phenotype, overview [Aspergillus oryzae]
pH optimum: 7.5 (assay at, substrate xylitol) [Aspergillus oryzae]
Cloning: gene xdhA or xyl2 [Aspergillus oryzae]
Names used: NAD+-dependent xylitol dehydrogenase [Aspergillus oryzae]; XDH [Aspergillus oryzae]; xdhA [Aspergillus oryzae]; xylitol dehydrogenase [Aspergillus oryzae]

Qi, X.H.; Zhu, J.F.; Yun, J.H.; Lin, J.; Qi, Y.L.; Guo, Q.; Xu, H. Enhanced xylitol production expression of xylitol dehydrogenase from Gluconobacter oxydans and mixed culture of resting cell (2016), J. Biosci. Bioeng., 122, 257-262 .
Organisms: Gluconobacter oxydans, Gluconobacter oxydans CGMCC 1.49
Protein: A0A141BGH5 [Gluconobacter oxydans, Gluconobacter oxydans CGMCC 1.49]
Natural substrates and products: xylitol + NAD+ -> D-xylulose + NADH + H+ [Gluconobacter oxydans, Gluconobacter oxydans CGMCC 1.49]
Substrates and products: D-mannitol + NAD+ <=> D-fructose + NADH + H+ (low activity compared to xylitol) [Gluconobacter oxydans, Gluconobacter oxydans CGMCC 1.49]; D-sorbitol + NAD+ -> L-sorbose + NADH + H+ (51.3% increased activity compared to xylitol) [Gluconobacter oxydans, Gluconobacter oxydans CGMCC 1.49]; xylitol + NAD+ <=> D-xylulose + NADH + H+ [Gluconobacter oxydans, Gluconobacter oxydans CGMCC 1.49]
Cofactors: NAD+ [Gluconobacter oxydans]
Specific activity: 2.1 µmol/min/mg (purified native enzyme, substrate xylitol, pH 7.0, 30°C) [Gluconobacter oxydans]; 14.2 µmol/min/mg (purified recombinant His6-tagged enzyme, substrate D-mannitol, pH 11.0, 30°C) [Gluconobacter oxydans]; 14.2 µmol/min/mg (purified recombinant His6-tagged enzyme, substrate xylitol, pH 7.0, 30°C) [Gluconobacter oxydans]; 87.8 µmol/min/mg (purified recombinant His6-tagged enzyme, substrate xylitol, pH 11.0, 30°C) [Gluconobacter oxydans]; 135.2 µmol/min/mg (purified recombinant His6-tagged enzyme, substrate D-sorbitol, pH 11.0, 30°C) [Gluconobacter oxydans]; 151.4 µmol/min/mg (purified recombinant His6-tagged enzyme, substrate D-fructose, pH 11.0, 30°C) [Gluconobacter oxydans]; 326.3 µmol/min/mg (purified recombinant His6-tagged enzyme, substrate D-xylulose, pH 11.0, 30°C) [Gluconobacter oxydans]
Function: evolution (XDH has a TGXXGXXG NAD(H)-binding motif and a YXXXK active site motif, and belongs to the short-chain dehydrogenase/ reductase family) [Gluconobacter oxydans]
Subunits: x * 28000, yes recombinant His6-tagged enzyme, SDS-PAGE [Gluconobacter oxydans]
pH optimum: 5 (reduction of D-xylulose) [Gluconobacter oxydans]; 11 (oxidation of xylitol) [Gluconobacter oxydans]
pH range: 4-8 (over 60% of maximal activity within this range for oxidation of xylitol, profile overview) [Gluconobacter oxydans]; 10-12 (over 60% of maximal activity within this range for reduction of D-xylulose, profile overview) [Gluconobacter oxydans]
Temperature optimum: 30 °C (oxidation of xylitol) [Gluconobacter oxydans]; 35 °C (reduction of D-xylulose) [Gluconobacter oxydans]
Temperature range: 25-40 °C (over 80% of maximal activity within this range for both reaction directions) [Gluconobacter oxydans]
Cloning: gene xdh, cloning from strain CGMCC 1.49, DNA and amino acid sequence determination and analysis, functional recombinant overexpression of His6-tagged enzyme in Escherichia coli strain BL21 [Gluconobacter oxydans]
Purification: recombinant His6-tagged enzyme from Escherichia coli strain BL21 by nickel affinity chromatography and gel filtration [Gluconobacter oxydans]
Names used: XDH [Gluconobacter oxydans]; xylitol dehydrogenase [Gluconobacter oxydans]

Tani, T.; Taguchi, H.; Akamatsu, T. Analysis of metabolisms and transports of xylitol using xylose- and xylitol-assimilating Saccharomyces cerevisiae (2017), J. Biosci. Bioeng., 123, 613-620 .
Organisms: Scheffersomyces stipitis
Protein: formerly Pichia stipitis
Natural substrates and products: xylitol + NAD+ -> D-xylulose + NADH + H+
Cofactors: NAD+ (dependent on)
Function: metabolism (the cofactor imbalance between the NAD(P)H-dependent wild type XR and NAD+-dependent XDH can create an intracellular redox imbalance, leading to an accumulation of NADH and a shortage of NAD+ necessary for the XDH reaction. The likely increase in intracellular xylitol concentration favors xylitol excretion, which reduces the ethanol yield by Saccharomyces cerevisiae)
Cloning: gene XYL2, recombinant expression in Saccharomyces cerevisiae strain SCB7 resulting in strains SCF202 and SCF201, coexpression of XYL2 with XYL1, encoding a xylose reductase, and the endogenous XKS1, encoding a xylulokinase, all under the control of the TDH3 promoter in the chromosomal DNA, the recombinant strain efficiently grows in minimal medium containing xylose as the sole carbon source. An additional mutations of MTH1, encoding the endogenous negative regulator of the glucose-sensing signal transduction pathway, MTH1e32, and GRR1, encoding endogenous Grr1, an Fbox protein component of an SCF ubiquitineligase complex grr1e33, enable efficient growth in medium containing high xylose concentrations, subcloning in Escherichia coli strain DH10B
Names used: NAD+-dependent XDH; XDH; XYL2; xylitol dehydrogenase

Weyda, I.; Luebeck, M.; Ahring, B.K.; Luebeck, P.S. Point mutation of the xylose reductase (XR) gene reduces xylitol accumulation and increases citric acid production in Aspergillus carbonarius (2014), J. Ind. Microbiol. Biotechnol., 41, 733-739 .
Organisms: Aspergillus carbonarius, Aspergillus carbonarius ITEM 5010
Natural substrates and products: xylitol + NAD+ -> D-xylulose + NADH + H+ [Aspergillus carbonarius, Aspergillus carbonarius ITEM 5010]
Cofactors: NAD+ [Aspergillus carbonarius]
Inhibitors (-): NADH (product inhibition) [Aspergillus carbonarius]
Function: metabolism (in order to overcome xylitol accumulation in Aspergillus carbonarius, a K274R point mutation is introduced into the xylose reductase with the aim of changing the specificity toward NADH. Fermentation with the mutant strain (grown on D-xylose as the sole carbon source) shows a 2.8fold reduction in xylitol accumulation and 4.5fold increase in citric acid production compared to the wild-type strain. The fact that the mutant strain shows decreased xylitol levels is assumed to be associated with the capability of the mutated xylose reductase to use NADH generated by the xylitol dehydrogenase XDH, thus preventing the inhibition of XDH by the high levels of NADH and ensuring the flux of D-xylose through the pathway) [Aspergillus carbonarius]
Names used: XDH [Aspergillus carbonarius]

Zhang, G.C.; Turner, T.L.; Jin, Y.S. Enhanced xylose fermentation by engineered yeast expressing NADH oxidase through high cell density inoculums (2017), J. Ind. Microbiol. Biotechnol., 44, 387-395 .
Organisms: Scheffersomyces stipitis, Scheffersomyces stipitis ATCC 58785
Protein: XYL2 (P22144) (formerly Pichia stipitis) [Scheffersomyces stipitis, Scheffersomyces stipitis ATCC 58785]
Natural substrates and products: xylitol + NAD+ -> D-xylulose + NADH + H+ [Scheffersomyces stipitis, Scheffersomyces stipitis ATCC 58785]
Cofactors: NAD+ [Scheffersomyces stipitis]
Variants: engineered Sacchyromyces cerevisiae expressing NADPH-linked xylose reductase (XR) and NAD+-linked xylitol dehydrogenase (XDH) produces substantial amounts of the reduced byproducts under anaerobic conditions due to the cofactor difference of XR and XDH. While the additional expression of a water-forming NADH oxidase (NoxE) from Lactococcus lactis in engineered Saccharomyces cerevisiae with the XR/XDH pathway leads to reduced glycerol and xylitol production and increased ethanol yields from xylose, volumetric ethanol productivities by the engineered yeast decrease because of growth defects from the overexpression of noxE. High cell density inoculum for xylose fermentation by strain SR8 expressing noxE, resulting in strain SR8N, shows a higher ethanol yield and lower byproduct yields, and also exhibits a high ethanol productivity during xylose fermentation. Growth defects from noxE overexpression can be overcome in the case of fermenting lignocellulose-derived sugars such as glucose and xylosen [Scheffersomyces stipitis]
Names used: NAD+-linked xylitol dehydrogenase [Scheffersomyces stipitis]; XDH [Scheffersomyces stipitis]

Liu, L.; Zeng, W.; Du, G.; Chen, J.; Zhou, J. Identification of NAD-dependent xylitol dehydrogenase from Gluconobacter oxydans WSH-003 (2019), ACS omega, 4, 15074-15080 .
Organisms: Gluconobacter oxydans, Gluconobacter oxydans WSH-003
Natural substrates and products: xylitol + NAD+ <=> D-xylulose + NADH + H+ [Gluconobacter oxydans, Gluconobacter oxydans WSH-003]
Substrates and products: D-mannitol + NAD+ <=> D-fructose + NADH + H+ (low activity, reaction of EC 1.1.1.67) [Gluconobacter oxydans, Gluconobacter oxydans WSH-003]; D-sorbitol + NAD+ <=> D-fructose + NADH + H+ [Gluconobacter oxydans, Gluconobacter oxydans WSH-003]; D-sorbose + NADH + H+ <=> sorbitol + NAD+ (low activity) [Gluconobacter oxydans]; glycerol + NAD+ <=> glycerone + NADH + H+ (low activity) [Gluconobacter oxydans, Gluconobacter oxydans WSH-003]; the enzyme shows high activity to convert D-sorbitol to D-fructose. The enzyme is highly specific toward D-sorbitol and xylitol, but shows limited activity toward D-mannitol, sorbose, and glycerol. The enzyme shows no activity when glucose, inositol, galactose, mannose, rhamnose, xylose, fructose, glucuronic acid, glucolactone, 2-oxo-L-gulonic acid (2-KLG), gluconic, propanol, isopropanol, methanol, and ethanol are used as substrates [Gluconobacter oxydans, Gluconobacter oxydans WSH-003]
Cofactors: the enzyme exhibits high preference for NAD+ as the cofactor, while no activity with NADP+, FAD, or pyrroloquinoline quinone is observed [Gluconobacter oxydans]; NAD+ [Gluconobacter oxydans]; NADH [Gluconobacter oxydans]
Metals and ions: Co2+ (activates at 0.5 mM) [Gluconobacter oxydans]; Mg2+ (activates slightly at 0.5 mM) [Gluconobacter oxydans]; Mn2+ (activates at 0.5 mM) [Gluconobacter oxydans]; no significant effect by Ni2+, Ca2+, Fe2+, and Cr3+ at 0.5 mM. 5 mM EDTA elicits no obvious effect on NAD-dependent xylitol dehydrogenase 2, indicating that the enzyme does not require a chelator for its activity [Gluconobacter oxydans]; Zn2+ (activates at 0.5 mM) [Gluconobacter oxydans]
Inhibitors (-): Cu2+ (almost complete inhibition at 0.5 mM) [Gluconobacter oxydans]; Fe3+ (slight inhibition at 0.5 mM) [Gluconobacter oxydans]; 5 mM EDTA elicits no obvious effect on NAD-dependent xylitol dehydrogenase 2, indicating that the enzyme does not require a chelator for its activity [Gluconobacter oxydans]
KM: 0.00492 mM for D-sorbitol (pH 12.0, 30°C, recombinant enzyme) [Gluconobacter oxydans]
Function: evolution (the enzyme contains a NAD(P)-binding motif and a classical active site motif belonging to the short-chain dehydrogenase family) [Gluconobacter oxydans]
Subunits: x * 36600, about, sequence calculation, x * 38000, recombinant enzyme, SDS-PAGE [Gluconobacter oxydans]
pH optimum: 12 [Gluconobacter oxydans]
pH range: 11-13 (over 60% of maximal activity within this range) [Gluconobacter oxydans]
Temperature optimum: 57 °C [Gluconobacter oxydans]
Temperature range: 45-70 °C (over 30% of maximal activity within this range) [Gluconobacter oxydans]
Cloning: recombinant expression of His-tagged enzyme in Escherichia coli strain BL21(DE3) [Gluconobacter oxydans]
Purification: recombinant His-tagged enzyme from Escherichia coli strain BL21(DE3) by nickel affinity chromatograpphy and dialysis [Gluconobacter oxydans]
Names used: NAD-dependent xylitol dehydrogenase [Gluconobacter oxydans]; nicotinamide adenine dinucleotide-dependent xylitol dehydrogenase 2 [Gluconobacter oxydans]; xylitol dehydrogenase 2 [Gluconobacter oxydans]